Organism: Homo sapiens

Regulation collected from pathway and interaction resources:
1. PRKCA (Protein kinase C alpha type) acts on [this gene product] [PhosphoSite; PMID 16630892, 20351170]
2. CASP6 (Caspase-6) activates [this gene product] [HPRD, HPRD-phos, Wang; PMID 11463840]
3. EZH2 (Histone-lysine N-methyltransferase EZH2) represses transcription of [this gene product] [ExTRI, TRRUST; PMID 21232178, 21703114]
4. FOXP3 (Forkhead box protein P3) induces transcription of [this gene product] [HTRIdb, TRRUST, DoRothEA confidence D; PMID 21743493, 20554955]
5. AR (Androgen receptor) regulates transcription of [this gene product] [HTRIdb; PMID 20610535]
6. E2F4 (Transcription factor E2F4) regulates transcription of [this gene product] [HTRIdb; PMID 17531812]
7. TNFAIP3 (Tumor necrosis factor alpha-induced protein 3) regulates transcription of [this gene product] [TRRUST; PMID 24039598]
8. hsa-miR-191 targets the mRNA of [this gene product] [miRTarBase; PMID 22683624, 23505378, 23542418]
9. hsa-miR-100 targets the mRNA of [this gene product] [miRTarBase; PMID 32724376]
10. hsa-miR-130a targets the mRNA of [this gene product] [miRTarBase; PMID 33324070]
11. hsa-miR-21 targets the mRNA of [this gene product] [miRTarBase; PMID 22227207]
12. hsa-miR-448 targets the mRNA of [this gene product] [miRTarBase; PMID 20798686]
13. Phosphorylation at Ser185 by PRKCA [PhosphoSite]
14. Cleavage at Asp254 by CASP6 [HPRD; PMID 11463840]
15. Binding partners, no direction known: CBX4 [HINT, Lit-BM-17; PMID 18408014, 20351170]; CTNNB1 [DIP, IntAct, Lit-BM-17; PMID 20126258]; HDAC1 [BioGRID, HPRD, SPIKE; PMID 15713622, 12374985, 16189514]; KAT2B [HINT, HPRD; PMID 16630892, 22328728]; PIAS1 [HINT, Lit-BM-17; PMID 18408014, 20351170]; PIAS3 [HINT, Lit-BM-17; PMID 18408014, 20351170]; PIAS4 [HINT, Lit-BM-17; PMID 18408014, 20351170]; POLR2J [HPRD, Lit-BM-17; PMID 12036295]; [this gene product] [HINT, HPRD; PMID 11463840, 12374985, 22241778]; SMARCA5 [HPRD, SPIKE; PMID 12374985, 16189514]; SUMO1 [HINT, Lit-BM-17; PMID 18408014, 20351170]; TOPORS [HINT, Lit-BM-17; PMID 18408014, 20351170]; UBE2I [HINT, HPRD, Lit-BM-17, SPIKE; PMID 15561718, 18408014, 20351170, 16189514, 16713569]

Intercellular roles and location: intracellular

Target: SATB1
Identifier: Q01826
Protein name: DNA-binding protein SATB1